FHL1 regulon (part 2 of 2)
Saccharomyces cerevisiae S288c, YEASTRACT+

Systematic name: YPR104C
Product: Fhl1p
Targets: 2381 genes: 939 with DNA binding evidence, 1741 with expression evidence, 299 with both
Sign: positive means that the factor raises the gene's expression

CIS3, RPS21B, PAM16, MHO1, TDH2, RPL43B, RPS5, RPS4A, RPL17A, APE2, RPS27A, GPM1, MCR1, CWP2, FBA1, RPL14A, RPL40B, RNP1, RPL8B, HSP104, SSA2, ADE16, RPL15A, TRX1, PDC1,
YLR046C, FRE8, RPS0B, RPL22A, BUD20, RPL10, FMP25, CCW12, YLR156W, YLR159W, ASP3-4, YLR161W, YLR162W, RPS31, UPS2, TOS4, RPL37A, YEF3, RPS28B, RSO55, RPS30A, MEC3, RPL38, NMA1, RPS25B,
RPP0, RPL26A, ILV5, RPS22B, REH1, RPS29A, DUS3, RPS1A, RPL6B, TUB3, PHO84, RPL6A, TEM1, RPS1B, RPS18B, YML6, RPS17A, SEC59, BUD22, YMR103C, ASC1, SPC24, RPL13B, RPS16A, FDO1,
HSC82, RPL36A, RPS10B, RPL20A, HOR7, ADH2, YMR317W, RPS19B, RPL18B, NAR1, SSB2, RPS3, MRPL22, RPL42A, CBK1, RAS2, RPS7B, RPL9B, SUN4, SIW14, HHF2, SIS1, HPF1, RPL25, RPS19A,
RPL18A, MHF1, ADH1, RPS15, RPP2A, GLO4, RPL3, YNG1, RPS7A, EFT1, PDR5, PNS1, FYV12, SER1, RPL33B, DFR1, YTM1, YOR292C, RPS10A, RPL20B, TYE7, GDS1, RAD17, RPS12, RPL36B,
HSP82, RPL1A, CSM4, ETL1, RPL7B, RPL33A, RPL5, RPS6A, RPS9A, RPL21B, ALD6, PUF2, RPL43A, TEF1, RPL11A, PRE2, NAT3, RPS23B, CDC19, SSA1, EFB1, FLO1, ROX3, RPL32, RPL23A,
SSA3, AAR2, RPS8A, KTI11, YBL028C, RPL19B, RPL4A, RPS11B, RPL19A, AAC3, TDH1, KAR2, YDR524C-B, MIN10, YGL188C-A, YLR157C-C, YLR156C-A, YLR264C-A, YLR406C-A, CMC4, YMR242W-A, YNL067W-B, YOR161C-C, SPO24, YAL037C-A,
YBL071C-B, YLR159C-A, YPR159C-A, YDR524W-C, YLR157W-E, PLS1

RT-PCR - wt vs TF mutant (indirect evidence; Schawalder 2004, PMID 15616569). Strain W303. Condition: YPAD medium (2% Bactopeptone, 1% yeast extract, 0.01% adenine, 2% Glucose),  30.C. Genes positively regulated (2):
RPL9A, RPL30

RT-PCR - wt vs TF mutant (indirect evidence; Schawalder 2004, PMID 15616569). Strain W303. Condition: YPAD medium (2% Bactopeptone, 1% yeast extract, 0.01% adenine, 2% Glucose), before diauxic shift, 30.C. Genes positively regulated (1):
RPL9A

Northern blot - wt vs TF mutant (indirect evidence; Martin 2004, PMID 15620355). Strain S288c. Condition: YPD medium; mid-log phase. Genes positively regulated (1):
RPL30

Northern blot - wt vs TF mutant (indirect evidence; Kleinschmidt 2006, PMID 16402205). Strain S288c. Condition: YNB medium; mid-log phase. Genes positively regulated (1):
ASC1

RT-PCR - wt vs TF mutant (indirect evidence; Tai 2017, PMID 28495531). Strain BY4743. Condition: YPD. Genes negatively regulated (4):
RNR1, MUP3, RNR3, SFG1

GFP - wt vs TF point mutant (indirect evidence; PMID 36326816). Strain BY4741. Condition: SC medium. Genes positively regulated (1):
RPL9A

Western blot - wt vs TFBS promoter mutant (indirect evidence; PMID 40445952). Strain BY418. Condition: YPD medium. Genes positively regulated (1):
RPS7A

Microarray analysis - wt vs TF mutant (indirect evidence; Rudra 2005, PMID 15692568). Strain S288c. Condition: Exponential cells cultivated in YPD growth medium. Genes negatively regulated (224):
FLO9, VID24, YBR116C, TKL2, YBR137W, POP7, UMP1, SRB6, POP4, SHG1, SDH8, VBA2, ATG22, YCR018C-A, HTL1, TAH1, HMRA1, HBT1, GDH2, RTN2, YDL199C, YDL187C, INH1, MSH5, IWR1,
YET3, PSF1, MLG1, GCV1, RAD28, CPP3, NRG1, TGL2, UBC5, RTR2, FMP16, STN1, DPB4, CTH1, HSP42, CSN9, ADR1, HNT2, SRB7, GIC2, CNL1, MUS81, IAT4, DIT1, MFA1,
CWC21, CYC7, ECM10, PHM8, SPO73, PIC2, RRT13, SPI1, HSP12, PES4, GPG1, AGA2, CTT1, GTF1, YGR130C, TPO2, QCR9, BNS1, SOL4, DFP4, RIM4, SLT2, YHR033W, RTC3, NDT80,
ARO9, YHR138C, CRG1, GUT2, PRM5, COX5B, XBP1, AIM19, SPO22, BAR1, DAL4, YIR043C, HXT9, FMP33, SNA3, IRC9, NCA3, PRM10, YJR056C, APS2, STE18, YJR096W, JJJ3, STE6, PIR3,
RCN1, YKL069W, BLI1, SFK1, ATP7, FOX2, PRY2, AIM29, MSA2, SRL3, PCK1, JLP1, LDB18, UBI4, YLL020C, KNS1, NFG1, APC9, YLR152C, YLR156W, TFS1, HMX1, YLR252W, CMG1, SMD2,
ATG39, GRX8, PUN1, YML108W, CYB2, RAD33, ARA2, BUB2, SEN15, VPS20, SNO1, SNZ1, SPG4, ALD3, PAI3, YMR181C, SPG5, YMR196W, VTI1, GAD1, JNM1, DIA1, DDI2, PCL1, GOR1,
IGO1, MFA2, FYV6, SPC98, ESBP6, SNI445, NCE103, SPO1, CSE2, HUB1, EGO4, BIO4, YOL162W, YOL160W, HPF1, ZPS1, MDH2, SKM1, AUS1, PEP12, IRC23, YNG1, RGS2, CIM1, GCY1,
DCS2, GAC1, GSP2, HIS3, YOR203W, RCN2, DGA1, YOR289W, BIL1, YOR338W, PUT4, SNX3, YOR389W, PAU21, USV1, YPL229W, GRE1, FMP40, GUP2, POS5, UIP4, SVS1, ATG5, PPT2, MFM1,
RMI1, ATP20, JID1, ROX1, YPR077C, YTH1, TPO3, MLC2, GCV3, SNC1, ADE1, UIP3, PRM9, IAI11, RRT1, LSM2, ECM15, RCR1, ALG14, YBR071W, YBR085C-A, UBX6, YBR219C, GIP2

Microarray analysis - wt vs TF mutant (indirect evidence; Rudra 2005, PMID 15692568). Strain S288c. Condition: Exponential cells cultivated in YPD growth medium. Genes positively regulated (162):
PHO5, ICS2, HMLALPHA1, YCL042W, HIS4, FRM2, SGF29, ATG15, GIT1, HO, GGC1, DHH1, CMR1, PMT1, RPS16B, IDP1, BSC1, MSS116, PHM6, SUM1, RPL12B, RPL27B, JIP4, PHO8, PAC11,
EMI2, RPL12A, FCY21, FCY22, PTC2, MET6, FLO8, RPS26B, PET122, RPL22B, HAC1, VTC2, RRT5, PHO4, RSC8, MTO1, ARO5, MF(ALPHA)2, DPC29, ECL1, CCM1, ATF2, RPS0A, YHL050C, MRP4,
YHI9, HXT4, HXT1, SPL2, YHR218W, YIL177C, YIL141W, RPI1, MAM33, VLD1, RPR2, YJL225C, RPL17B, GSH1, BBC1, MPS3, SAG1, MET3, BNA1, IBA57, MET5, PTK1, MST1, STE3, APE1,
HOT13, TEF4, MMO1, PHD1, FPT1, YLL067C, GTT2, ENT4, AFB1, RPS0B, MEF1, YLR108C, COA4, IFH1, TOP3, MET17, RPS22B, SWC7, RPL31B, RPL6B, YLR462W, YLR464W, YRF1-4, YRF1-5, YML133C,
YML131W, ATR1, IMD4, SPT5, VBA1, YKU80, SPT21, YMR209C, ZDS1, UBP15, PFS2, PHA2, MRPL10, MRPL17, NRD1, MGS1, PPN2, UBP10, MRPL19, MDG1, INN1, RPC31, DCP2, MLS1, RAS2,
RPS7B, TCB2, SNN1, LRO1, ACC1, LYS9, FRE4, YNR066C, RPL25, IZH4, ARG1, RSB1, WHI5, RPS7A, ALE1, RPL33B, ABP140, RPS10A, SFG1, MF(ALPHA)1, OYE3, AIM44, COX11, RPS9A, SVL3,
VTC3, CTF19, PRE2, OPT2, TFC3, SWH1, PHO11, YBL112C, AAR2, PFF1, ARG3, LYS20

Microarray analysis - WT vs TF Deletion (indirect evidence; Rudra 2005, PMID 15692568). Strain DR36. Condition: Grown in log phase, amplified according to conventional methods. Transcription factor gene deletion. Genes positively regulated (193):
CYC8, ADH5, DTR1, NTC20, MED8, PYC2, HAB1, MAL32, CHA1, VAC17, PGK1, POL4, YCR025C, RDS1, ADY3, PTP1, PRR2, ARF2, YDL124W, TMA17, BUG1, YDL096C, RAM1, SUB2, YDL011C,
DAD1, ATG31, EHD3, AIM7, PAA1, YDR124W, PEX7, SLY1, CBS2, RAD9, COX20, HEM1, TLD1, RRP45, PMT7, ESC2, XRS2, UBA2, DFM1, DYN2, ADA2, UTP6, YDR474C, URC2, GAL83,
HIS1, HMF1, PET117, BOI2, YFL032W, STE2, YFR035C, TPN1, MND1, NUP49, YGL149W, FLC3, NUP145, SPR3, MRPL25, RRP46, CYS4, CLC1, TOS2, YHB1, MTM1, LSM12, MTG2, AIM20, ATG32,
TAO3, AYR1, YIL089W, YIL086C, CBR1, MNT3, MGA2, SWE1, SSY5, ROQ1, YJL017W, YJR015W, ILV3, LSM8, SSC1, BNA2, PXP2, DAN1, HXT16, OXP1, RPS27A, SRP21, MIF2, VPS24, IXR1,
TFA1, SFT1, MEH1, MIC60, PLN1, FMP46, TRM2, SRP40, OSW2, ERG3, YLR111W, RMP1, SMD3, NOP56, BNA5, HSP60, YLR279W, RPS30A, YLR294C, STT4, CDC3, MID2, CDC73, SMA2, CAT2,
MSS1, SIP5, INP2, TAF9, RNT1, ROY1, RRN9, TGL3, RPS19B, YNL285W, ATX1, SIP3, URE2, ADE12, RRG9, IPI3, RPS3, POR1, SIW14, MVD1, MSO1, YOL166C, INP54, RPP2A, TLG2,
YOL014W, YOL013W-A, HIR2, YOR072W, SKI7, YOR082C, IDH2, MCA1, NAT5, SEC63, RBL2, PRO2, MIP1, YOR343C, YPL261C, RBD2, AFT2, MRX4, YPL142C, YPL062W, SKS1, RQC2, ULA1, MRX21, HTS1,
YMC1, SUA7, RRG8, NCA2, MET16, BSP1, BDH1, GPB2, PEX22, NTG1, SFT2, YBL012C, SCT1, NTH2, GRX7, YBR053C, POL30, MAD2

Microarray analysis - WT vs TF Deletion (indirect evidence; Rudra 2005, PMID 15692568). Strain DR36. Condition: Grown in log phase, amplified according to conventional methods. Transcription factor gene deletion. Genes negatively regulated (380):
MRPL36, ATG42, RIB7, RPB5, SSE2, YBR184W, PCH2, AIM4, DUR12, HPC2, YBR224W, BSD2, PCA1, PHO89, PAU24, MRC1, KTA1, CIT2, RVS161, ADY2, YCR013C, PET18, YCR022C, RIM1, SYP1,
YCR041W, RSC6, RAD18, TRX3, YCR097W-A, ADH7, MFG1, ARF1, NRP1, DMO2, CCT4, RPO21, STF1, UBC9, SYO1, RPS29B, PBP4, KNH1, RPN4, GRX6, MCD1, YRB1, SNQ2, FAL1, RPC11,
ILT1, FIN1, TRM82, SCC2, UPS3, CRF1, CIA1, CCC2, SRP101, CFT1, SWA2, GPI8, MOR1, PDR15, YDR415C, SYF1, CAD1, PPN1, TSA2, TOM1, SDC1, TRS31, YDR514C, API2, RBA50,
FIT1, IRC4, YEL073C, DLD3, HAT2, RML2, YEF1, YEL023C, GEA2, FMP52, CHO1, SAH1, YER066C-A, MRX1, IES5, COM2, RTR1, MAG1, BUR6, SPT2, PAB1, AAD6, SMC1, SEC4, YFR054C,
EMC4, MTC3, SKI8, MCM6, TOS3, XRN1, SPO74, NUT1, CWC23, COQ8, NSA1, MMS2, AFT1, YGL069C, GEP7, TIF4632, GET1, PUF4, COG7, ORM1, PDC6, VSB1, YGR127W, GPC1, GTR2,
PMT6, NAS6, MIC26, SDA1, PUP2, YGR259C, MES1, RNH70, CAB4, BIO2, MAL11, SNF6, TIM10, TDA3, DED81, LRP1, SAM35, HXT5, DMA1, FUR1, ENO2, PFS1, SOA1, SUC2, ESL1,
TPM2, ASG1, HIS5, SEC28, YIL067C, MMF1, INP51, STS1, MND2, YJL218W, IMA5, CDC6, RPS22A, ATG36, QCR8, FBP26, YAK1, ALB1, YJL119C, ASF1, SAP185, APS3, YJL015C, NOP9, POL31,
CDC11, EFM3, HMS2, BAT2, YKL225W, SNU114, MCD4, DBR1, SDH1, SBA1, KTI12, HSL1, CWP1, BUD2, YNK1, YKL063C, OAR1, UGP1, GPX1, TOF2, VPS51, FLO10, YLL059C, SDH2, FRA1,
LMO1, MMM1, LOT6, AAT2, YLR036C, PDC1, FRS1, RGR1, RPL10, CSF1, CHA4, ICT1, CDC45, SEN2, TIS11, RRN5, YLR171W, IDP2, MDL1, HCR1, NCW2, FRE1, RSA3, CDC42, VPS34,
BOP2, SEC22, PIG1, YLR326W, KAP95, LUG1, TAL1, AFG2, GAG1, MSC1, TSL1, ARG81, VPS9, APT1, UNG1, PLB2, UBC7, MCM1, NUP116, AAC1, NAT4, SEC14, NPL6, YMR103C, MED11,
ADE17, JLP2, NDE1, MRPS8, SSO2, MGL2, DML1, RNA1, YHM2, RPL20A, YMR245W, RCE1, YMR315W, YRF1-6, PEX6, FIG4, LEM3, KRE1, SKP2, CAF120, LYP1, POP1, SRP1, YNL184C, MRPL22,
SKO1, YGP1, CUZ1, SRV2, YNL115C, LEU4, MET4, YNL089C, AQR1, YNL057W, MSG5, ALG11, YNR014W, SMM1, SNF12, TRM112, YNR065C, CSS3, YOL153C, NOP8, CDC33, YOL106W, GPM3, RRT8, YOL036W,
SMC5, YOL029C, IFM1, HRD1, SGT2, TIR2, STI1, TMA46, RAS1, VAM3, TFC7, PFY1, MDM32, SLP1, PNS1, SYC1, TUF1, TOA1, NOC2, WTM1, HES1, APC5, CLP1, OSW1, RDL2,
YOR296W, RAX1, ISW2, SPS4, REV1, GDH1, RDR1, FEX1, ATP15, PLC1, ACM1, YPL257W, VIK1, YAR1, NEW1, ETL1, RSA1, TGS1, YPL136W, TAF14, EEB1, RGL1, VPS28, SGF11, YPL025C,
HAT1, ICL2, NTO1, ATG11, MED1, YPR071W, ASA1, YPR089W, FHL1, COG4, YPR127W, SPN1, NCE102, KRE6, CDC24, PMT2, VPS8, KIN3, MRX3, ALG3, ERD2, URA7, EDS1, HMT1, REB1,
ECM8, YJL068C, YLL017W, YPR204W, YLL047W

Microarray analysis - wt vs TF mutant (indirect evidence; Tai 2017, PMID 28495531). Strain BY4743. Condition: YPD. Genes negatively regulated (361):
TIM12, PHO3, PHO5, TBS1, AMN1, MCM7, YBR220C, YBR225W, AAG1, EFM2, PRD1, SPB1, SRO9, GFD2, KCC4, PGK1, PET18, ELO2, PWP2, BUD31, RSA4, MSH3, RDS1, LRG1, SSB1,
WHI4, YDL211C, CWC2, NHP2, NRP1, RPO21, RPP1B, UBP1, CYK3, RPL13A, AHK1, PRM7, YDL038C, NOP1, LYS14, BAP3, MAK21, PPH3, PDC2, TRM1, MKC7, RPA14, MSS116, EBS1, SNU56,
YDR249C, PHM6, ASP1, RQC1, SBE2, EFT2, HPT1, ERD1, RPL12B, YHP1, PAC11, IZH1, YDR514C, URC2, AGE1, HLR1, FIT1, SIT1, RPL12A, UTR2, HYP2, MIT1, MNN1, GCD11, FCY2,
RNR1, VTC1, TMN3, EMP65, FTR1, OXA1, BST1, PHO4, MTO1, VRG4, MIG2, ROG1, SOH1, RPS2, RMD9, RPL28, HNM1, MRH4, SCW11, PUF4, CDH1, MSB2, RPL26B, TFC4, MUP1,
VHT1, ENV11, YGR079W, CLB6, CAF130, CBF2, CCM1, NSR1, ATF2, BUB1, TDH3, GPI1, TOS2, PHO81, TAF1, CBP2, MUP3, OCA5, RPL14B, TIM10, ERC1, YHR033W, BRL1, STE12, MSR1,
RPC10, SKG6, THP2, DBP8, SPC97, STB5, UTP9, RIX1, FLO5, PHO12, AIM20, ASG1, RPI1, DPH1, BMT5, YIL092W, UTP25, AIR1, DFG10, NEO1, SYG1, FAA3, OPT1, CBP1, PHO90,
CDC6, MNN11, RBH1, SET2, RPA34, ALB1, YJL118W, PHO86, NCA3, PRM10, BCK1, RRN7, VTC4, GPI14, ILV3, RPA12, JJJ3, YJR124C, YKL222C, FRE2, LOS1, TPK3, SRP102, RRN3, AAT1,
DHR2, NUP120, AUR1, HEL1, DBP7, TRM2, RPS21A, TRZ1, RPF2, BAS1, MMP1, RIX7, GPI13, YEH1, SOF1, DRS1, SSK1, PAM18, PPR1, IZH3, RPL15A, SMF3, MNL2, RPL22A, PET309,
RFU1, RAX2, AHP1, CCW12, RPS31, EMG1, FRE1, IFH1, THI7, YEF3, RPS28B, YLR297W, MMS22, ILV5, RPS29A, UTP21, INA1, DCK1, TDA5, ECM7, GAB1, PHO84, ATR1, DAT1, BUL2,
ARG81, YML082W, TDA9, DUS1, OGG1, NTE1, IMD4, SUR7, NDC1, NSE5, YML018C, GIS4, CDC5, AIM34, STB4, FET3, NAT4, UTP15, MUB1, DLT1, INP2, CLN1, AEP2, DSS1, HAS1,
PSE1, NIP1, EMW1, TRF5, POP3, BOR1, SUI1, KEX2, YNL234W, POP1, UBP10, AAH1, NCS2, RPC19, DBP2, YNL095C, RPL16B, SMM1, ZRG17, COQ2, TRM112, NOG2, HOL1, DSE4, FRE7,
RRP40, PPM2, TRM11, MCH4, WSC3, ITR2, HST1, RPS15, TAT2, RCL1, UTP23, STD1, ALG8, ATX2, CMR2, RKI1, RPS7A, RAS1, RPO31, AFI1, EFT1, SFL1, ELG1, PNO1, PEX27,
RPB8, ISU2, PUS7, YTM1, RRS1, NOP58, SFG1, MRS2, RPA43, VTS1, PDE2, NUD1, FRE5, FEX1, FEX2, SAM3, HFI1, YAH1, FLC1, NIP7, RTT10, COX10, AIM44, GIP3, TBF1,
NOG1, MOT1, RPS9A, RPL21B, MNN9, TRM44, VTC3, SWI1, FHL1, MEP3, RPO26, ECM1, CLN3, MAK16, LTE1, EFB1, RPL23A, CDC27, ALG3, YBL081W, RPS8A, TOD6, FUI1, STU1, RRN6,
FUR4, CHS3, HMT1, TAT1, UTP18, YPL276W, LYS20, YDR524C-B, YJL136W-A, YLR264C-A, YMR230W-A

Microarray analysis - wt vs TF mutant (indirect evidence; Tai 2017, PMID 28495531). Strain BY4743. Condition: YPD. Genes positively regulated (615):
FES1, TKL2, TPS1, AGP2, ATG42, RTC2, ARA1, SSE2, YPC1, MED8, SDS24, SDH8, SAF1, HAB1, SUL1, MAL32, HMLALPHA2, POF1, YCL042W, GLK1, GRX1, STE50, FUS1, AGP1, CIT2,
DFP3, RVS161, ADY2, HSP30, ATG15, KIN82, HMRA2, YCR101C, AAD4, GYP7, SHS1, FMP45, RTN2, MRX19, INH1, UGX2, ENT1, CRD1, SCM3, STF1, YDL124W, TMA17, PHO2, BUG1, UBX3,
NDE2, MRK1, YDL057W, STP4, FAD1, RTK1, DIA3, GPD1, GPM2, RCR2, MLG1, ATG31, MIX14, CPP3, RSM10, RRG1, RTR2, FMP16, TPS2, AFR1, INO2, YDR124W, ECM18, CTH1, CWC15,
HSP42, COQ4, CRF1, VHS1, HSP78, MTH1, RAD34, HXT7, HXT6, PHO92, SDH6, COI1, IAT4, DIT1, ECM11, TSA2, RSM28, SDH7, EMI2, QCR7, HSP31, STL1, IRC4, YEL073C, DSF1,
PRB1, SDD1, POL5, CYC7, UTR5, RIP1, UBC8, GLC3, VAB2, PHM8, GPP2, RGI1, YER079W, AST2, SSA4, RTT105, RTR1, SPI1, RAD4, DMC1, YFL065C, AQY3, ZNF1, LAM5, YFL040W,
HSP12, AUA1, MSH4, YPI1, FAR7, GSY1, IGD1, KGD4, HXK1, YPS5, YGL258W-A, RMR1, PDE1, DOC1, YGL230C, VID30, EDC1, POX1, COX13, COX4, SPO74, AMS1, GPG1, ARO5, USE1,
LIF1, MPC1, MPS2, PRM8, ALG13, PNC1, COG7, STF2, YGR017W, UGA1, MTL1, MSP1, NQM1, RME1, SPR3, GID10, YGR067C, PDC6, CTT1, CLD1, SHY1, DAM1, YGR126W, YGR130C, BTN2,
PEX35, CBP4, QCR9, XKS1, SKI6, YGR201C, TDA10, HSV2, SPG1, MPC3, CPD1, SOL4, ENO1, GND2, HUA1, IMA1, MAL11, MAL12, ECM34, AIM17, ETP1, QCR10, YSC84, YHI9, DOG2,
COX6, CUP1-1, CUP1-2, RTC3, HXT5, PAL2, YHR112C, EPT1, YHR138C, SPS100, LIN1, PEX18, PFS1, CRG1, IMA3, YIL168W, SUC2, SMU2, POT1, GUT2, TPM2, OM45, COX5B, FMC1, FYV10,
AIM19, RCI37, HOP1, YRB2, ARC15, YIL060W, RGI2, YIL055C, PIG2, PRM2, EMA17, NAS2, IST3, INA22, IRC24, YPS6, YIR042C, YIR044C, IMA4, REE1, HXT8, YJL213W, ATG36, ASG7, QCR8,
TPK1, FMP33, PIR5, FBP26, ROQ1, AIM23, SET4, GSM1, APS3, PET130, MHO1, BNA1, POL32, ISY1, BFA1, NTA1, OPI3, BNA2, ACF4, STE18, SFC1, YJR096W, URA8, YJR142W, THI11,
SRY1, JEN1, SDS22, PXA2, RCN1, NNR2, MCR1, SDH1, MRP8, MYO3, YKL107W, YKL106C-A, APE1, MBR1, YKL091C, CAB3, MDH1, PHD1, AIM26, UGP1, SKA1, ATP7, BYE1, FPT1, VPS51,
PLN1, FMP46, GLG1, ECM4, OMA1, PCK1, RNP1, UBI4, HSP104, YLR012C, YLR031W, COX12, RIC1, AFB1, NRS1, OSW2, XYL2, EMP46, GEP5, APC9, SRN2, CKI1, PUT1, GID11, PCD1,
YLR162W, TFS1, ATG38, SYM1, YLR257W, GSY2, DCS1, CMG1, CDA1, ATG39, TMA10, SSQ1, COX8, BLS1, ATG17, YLR464W, YML131W, MSC1, NDI1, NGL3, NAB6, TSL1, YML083C, MFT1, CYB2,
AIM32, YML003W, SPO20, PEX9, MSS1, CSI1, RSF1, EIS1, IMP2, YET2, FAR3, STB2, AVO2, VPS20, ISF1, YMR084W, YMR085W, YMR090W, SRT1, YPK2, PGM2, SPG4, YMR114C, SHH3, REC114,
GID8, GAT2, SIP5, ATG16, ALD3, ALD2, DDR48, PAI3, SIP18, YMR181C, VTI1, YMR206W, ESC1, FUS2, ADG3, GAD1, HOR7, GFD1, COX7, URA10, CAT8, JNM1, GLC8, SNO2, BXI1,
GOR1, IST1, JJJ1, PEX17, SPS19, NNR1, YNL195C, YNL194C, PBR1, MDG1, YGP1, MPF1, YNL134C, TEP1, YPT53, MLF3, COG5, NCE103, PBI2, HEF3, SPO1, IDP3, SIS1, CIT1, ATO2,
CSE2, EGO4, FRE4, YNR064C, YNR071C, MAN2, YOL163W, IMA2, YOL153C, GAS4, MSN1, INO4, COQ3, PHM7, ATG34, ATG19, ATP19, SDH5, DDR2, OPI10, YAP7, YOR019W, CIN5, HMS1, PEP12,
GLO4, CUE5, CYT1, CRC1, VAM3, YOR111W, AZF1, GCY1, MDM32, DCS2, GAC1, FYV12, GSP2, AIM41, RCN2, DSC3, MCP1, CDC31, HNT3, RFM1, YOR289W, FAA1, PYK2, TFB6, HAP5,
ALD4, YPL277C, MDL2, VIK1, ATG41, HSP82, USV1, GRE1, FMP40, TPK2, YIG1, MIY2, UIP4, OYE3, ATG29, PET20, ATG5, PXA1, RNY1, YPL113C, MFM1, SMA1, CIT3, HAL1, REC8,
CMR3, ATP20, CSR2, GRS2, ASR1, RRG8, AXL1, YPR127W, NCE102, SUE1, PIN3, GPH1, MET16, GDB1, QCR2, ARR2, YPR202W, YPR203W, AI1, ATP8, COB, OLI1, VAR1, COX2, BDH2,
BDH1, ACS1, FUN19, FRT2, NTG1, FUN14, IMD1, HOI1, ATG8, AAR2, MOH1, COR1, YBL029C-A, ACH1, UGA2, GAL7, ETR1, EDS1, ZTA1, REG2, YBR053C, YRO2, MRX18, YBR062C, HSP26,
YBR085C-A, SIP4, MPM1, IKS1, TDH1, UBX6, SDH9, LOH1, YLL017W, YAR009C, YBR200W-A, YBR219C, COQ21, TYC1, YDR003W-A, MHF2, YDR170W-A, YDR194W-A, IMP21, YEL076C-A, YER053C-A, YER138C, YER175W-A, YGL006W-A, YGR027W-B,
YGL188C-A, YGR038C-B, YGR109W-A, YGR121W-A, YGR204C-A, YHL009W-A, YJR027W, DPI8, YJL114W, YLR154W-E, YLR227W-B, YML054C-A, YML039W, YMR045C, YMR105W-A, GIP2, CMC4, YMR242W-A, YNL277W-A, YNL284C-A, YNL054W-A, YNL042W-B, YOL103W-B, YOL164W-A, YOL166W-A,
YOL038C-A, MCO10, YOR376W-A, YOR381W-A, YPL257W-B, SPO24, YPR137C-B, YAL037C-A, YBL039W-A, YBL101W-C, YGR161W-C, YGR174W-A, YNL054W-B, YPR158W-B, YPR159C-A
